MNXR152709: 5-Methyltetrahydrofolate transport via receptor binding and protolysis

Reaction: (6S)-5-methyl-5,6,7,8-tetrahydrofolate [side 1] = (6S)-5-methyl-5,6,7,8-tetrahydrofolate [side 2]
Mass and charge balanced. Transport between compartments.
Compounds:
- (6S)-5-methyl-5,6,7,8-tetrahydrofolate (MNXM1363963; chebi:18608), C20H23N7O6, charge -2, SMILES CN1C2=C(N=C(N)NC2=O)NC[C@@H]1CNC1=CC=C(C(=O)N[C@@H](CCC(=O)[O-])C(=O)[O-])C=C1

The same reaction in each source database:
- BiGG 5MTHFt (5-Methyltetrahydrofolate transport via receptor binding and protolysis): 5-Methyltetrahydrofolate [cytosol] = 5-Methyltetrahydrofolate [extracellular]
- BiGG 5MTHFtm: 5-Methyltetrahydrofolate [mitochondrion] = 5-Methyltetrahydrofolate [cytosol]
- BiGG EX_5mthf_e (5-Methyltetrahydrofolate exchange): 5-Methyltetrahydrofolate [model boundary] = 5-Methyltetrahydrofolate [extracellular]
- ModelSEED rxn09789 (5-Methyltetrahydrofolate mitochondrial transport via diffusion; 5-Methyltetrahydrofolate transport via diffusion; 5MTHFtm): 5-Methyltetrahydrofolate [inside] = 5-Methyltetrahydrofolate [outside]
- ModelSEED rxn33529 (5-Methyltetrahydrofolate transport via diffusion; TR_met80_c_v): 5-Methyltetrahydrofolate [inside] = 5-Methyltetrahydrofolate [outside]
- ModelSEED rxn33530 (5-Methyltetrahydrofolate transport via diffusion; TR_met80_c_p): 5-Methyltetrahydrofolate [inside] = 5-Methyltetrahydrofolate [outside]
- ModelSEED rxn39241 (5-Methyltetrahydrofolate Transport; 5-MTHF Trns; 5-Methyltetrahydrofolate transport via diffusion): 5-Methyltetrahydrofolate [inside] = 5-Methyltetrahydrofolate [outside]
